phenylalanyl-cyclo(cysteinyltyrosyl-tryptophyl-ornithyl-threonyl-penicillamine)threoninamide
organism not stated, Comparative Toxicogenomics Database, MeSH C049352

Interactions in context:
- phenylalanyl-cyclo(cysteinyltyrosyl-tryptophyl-ornithyl-threonyl-penicillamine)threoninamide promotes the reaction [deltorphin II, Ala(2)- results in increased activity of [OPRD1 protein binds to OPRM1 protein]] (PMID 23818586)
- phenylalanyl-cyclo(cysteinyltyrosyl-tryptophyl-ornithyl-threonyl-penicillamine)threoninamide binds to and results in decreased activity of OPRM1 protein (PMID 17996026, 9396060)
